aminodeoxychorismate lyase  (DAAT, UniProt Q8L493)

Organism: Arabidopsis thaliana
EC: 4.1.3.38

Reactions catalysed
4-amino-4-deoxychorismate => p-Aminobenzoic acid + Pyruvic acid + Hydrogen Ion

Function
Aminodeoxychorismate lyase (ADCL), located in the chloroplast, catalyzes the second reaction in the pABA subpathway of folate biosynthesis whereby aminodeoxychorismate is converted to pABA.